Disease: Ramond-Elliott neurodevelopmental syndrome
KEGG disease H03032
Category: Congenital malformation

Ramond-Elliott neurodevelopmental syndrome (RAMELN) is a novel neurodevelopmental syndrome. Affected individuals presented intellectual disability and/or developmental delay, frequently associated with infantile spasms, microcephaly, brain anomalies, autism spectrum disorder, feeding difficulties, and short stature. It has been reported that loss-of-function mutations in the 5' portion of TRA2B cause this syndrome. TRA2B encodes a frequently studied RNA-binding protein involved in the regulation of alternative splicing.

[Genes]
TRA2B (transformer 2 beta homolog)

[Classification]
Human diseases in ICD-11 classification > 20 Developmental anomalies > LD90  Conditions with disorders of intellectual development as a relevant clinical feature

[Cross-references]
ICD-11: LD90.Y
OMIM: 621421

[References]
Ramond F et al. Clustered variants in the 5' coding region of TRA2B cause a distinctive neurodevelopmental syndrome. Genet Med 25:100003 (2023) doi:10.1016/j.gim.2022.100003
Shatokhina O et al. TRA2B Gene Splice Variant Linked to Seizures and Neurodevelopmental Delay: A Second Case Study. Int J Mol Sci 24:ijms242115572 (2023) doi:10.3390/ijms242115572
